Organism: Homo sapiens

Regulation collected from pathway and interaction resources:
- MYC (Myc proto-oncogene protein) inhibits [this gene product] [SPIKE; PMID 17093053]

Intercellular roles and location: intracellular

Target: SAMTOR
Identifier: Q1RMZ1
Protein name: S-adenosylmethionine sensor upstream of mTORC1